MNXR203745: reaction in the MetaNetX namespace

Reaction: 2-oxoglutarate (MNXM1368744) + (1S,4S)-4-[(4-methoxyphenyl)methyl]-2-methyl-2,5-diazaspiro[bicyclo[3.2.1]octane-6,1'-cyclohexan]-4'-one (MNXM1412645) + O2 (MNXM735438) = CO2 (MNXM13) + (2S)-3-(4-methoxyphenyl)-2-[(3S)-3-(methylamino)-8-oxo-1-azaspiro[4.5]decan-1-yl]propanal (MNXM1412646) + succinate (MNXM25)
Mass and charge balanced.
Compounds:
- 2-oxoglutarate (MNXM1368744; chebi:16810), C5H4O5, charge -2, SMILES O=C([O-])CCC(=O)C(=O)[O-]
- (1S,4S)-4-[(4-methoxyphenyl)methyl]-2-methyl-2,5-diazaspiro[bicyclo[3.2.1]octane-6,1'-cyclohexan]-4'-one (MNXM1412645; chebi:233178), C20H29N2O2, charge 1, SMILES COC1=CC=C(C[C@H]2CN(C)[C@@H]3C[NH+]2C2(CCC(=O)CC2)C3)C=C1
- O2 (MNXM735438; chebi:15379), O2, charge 0, SMILES O=O
- CO2 (MNXM13; chebi:16526), CO2, charge 0, SMILES O=C=O
- (2S)-3-(4-methoxyphenyl)-2-[(3S)-3-(methylamino)-8-oxo-1-azaspiro[4.5]decan-1-yl]propanal (MNXM1412646; chebi:233179), C20H29N2O3, charge 1, SMILES C[NH2+][C@@H]1CN([C@H](C=O)CC2=CC=C(OC)C=C2)C2(CCC(=O)CC2)C1
- succinate (MNXM25; chebi:30031), C4H4O4, charge -2, SMILES O=C([O-])CCC(=O)[O-]

The same reaction in each source database:
- Rhea 83603: (1S,4S)-4-[(4-methoxyphenyl)methyl]-2-methyl-2,5-diazaspiro[bicyclo[3.2.1]octane-6,1'-cyclohexan]-4'-one + 2-oxoglutarate + O2 = (2S)-3-(4-methoxyphenyl)-2-[(3S)-3-(methylamino)-8-oxo-1-azaspiro[4.5]decan-1-yl]propanal + succinate + CO2
